Reaction: S-adenosyl-L-homocysteine + menaquinol-7 + NADP(+) = S-adenosyl-L-methionine + 2 Demethylmenaquinone 7 + NADPH
Not balanced or not checked.
Compounds:
- S-adenosyl-L-homocysteine (MNXM1102167; chebi:57856), C14H20N6O5S, charge 0, SMILES NC1=NC=NC2=C1N=CN2[C@@H]1O[C@H](CSCC[C@H]([NH3+])C(=O)[O-])[C@@H](O)[C@H]1O
- menaquinol-7 (MNXM12233; chebi:64834), C46H66O2, charge 0, SMILES CC(C)=CCC/C(C)=C/CC/C(C)=C/CC/C(C)=C/CC/C(C)=C/CC/C(C)=C/CC/C(C)=C/CC1=C(C)C(O)=C2C=CC=CC2=C1O
- NADP(+) (MNXM5; chebi:58349), C21H25N7O17P3, charge -3, SMILES NC(=O)C1=CC=C[N+]([C@@H]2O[C@H](COP(=O)([O-])OP(=O)([O-])OC[C@H]3O[C@@H](N4C=NC5=C4N=CN=C5N)[C@H](OP(=O)([O-])[O-])[C@@H]3O)[C@@H](O)[C@H]2O)=C1
- S-adenosyl-L-methionine (MNXM1363767; chebi:59789), C15H23N6O5S, charge 1, SMILES C[S+](CC[C@H]([NH3+])C(=O)[O-])C[C@H]1O[C@@H](N2C=NC3=C2N=CN=C3N)[C@H](O)[C@@H]1O
- 2 Demethylmenaquinone 7 (MNXM164125; biggM:2dmmq7)
- NADPH (MNXM738702; chebi:57783), C21H26N7O17P3, charge -4, SMILES NC(=O)C1=CN([C@@H]2O[C@H](COP(=O)([O-])OP(=O)([O-])OC[C@H]3O[C@@H](N4C=NC5=C4N=CN=C5N)[C@H](OP(=O)([O-])[O-])[C@@H]3O)[C@@H](O)[C@H]2O)C=CC1

The same reaction in each source database:
- BiGG: S-Adenosyl-L-homocysteine + Nicotinamide adenine dinucleotide phosphate + Menaquinol 7 C46H66O2 = S-Adenosyl-L-methionine + Nicotinamide adenine dinucleotide phosphate - reduced + 2 Demethylmenaquinone 7 C45H62O2

Names: S adenosylmethione2 demthylmenaquinone methyltransferase menaquinone 7

Source identifiers: BiGG AMMQT7
MetaNetX MNXR95821
